Curated chemical-gene interactions, Comparative Toxicogenomics Database
Organism: Homo sapiens

Interactions in context:
- the compound inhibits the reaction [[6-fluorotestosterone co-treated with Norgestrel] binds to and results in increased activity of AR protein] (PMID 33049310)
- the compound binds to and results in increased activity of NR1I2 protein (PMID 33049310)
- the compound binds to and results in increased activity of PPARG protein (PMID 33049310)

Effects on cell and tissue processes:
- the compound affects cellular calcium ion homeostasis, in Prostate, Cell Line, Tumor (PMID 23898810)
- the compound inhibits the reaction [Resveratrol affects cellular calcium ion homeostasis], in Prostate, Cell Line, Tumor (PMID 23898810)
- Resveratrol inhibits the reaction [the compound affects cellular calcium ion homeostasis], in Prostate, Cell Line, Tumor (PMID 23898810)
- the compound affects positive regulation of calcium ion import, in Prostate, Cell Line, Tumor (PMID 23898810)
- the compound inhibits the reaction [Resveratrol affects positive regulation of calcium ion import], in Prostate, Cell Line, Tumor (PMID 23898810)
- Resveratrol inhibits the reaction [the compound affects positive regulation of calcium ion import], in Prostate, Cell Line, Tumor (PMID 23898810)
- the compound inhibits the reaction [Eugenol results in increased positive regulation of cytosolic calcium ion concentration], in Neuroglia, Cell Line, Tumor (PMID 25455450)
- the compound inhibits the reaction [Resveratrol results in increased positive regulation of cytosolic calcium ion concentration], in Mouth, Cell Line, Tumor (PMID 24925362)
- the compound results in increased positive regulation of cytosolic calcium ion concentration, in Mouth, Cell Line, Tumor (PMID 24925362)
- Resveratrol inhibits the reaction [the compound results in increased positive regulation of cytosolic calcium ion concentration], in Mouth, Cell Line, Tumor (PMID 24925362)

Compound: 2,5-di-tert-butylhydroquinone (MeSH C019359)
